MNXR185325: reaction in the MetaNetX namespace

Reaction: beta-lactose 6'-phosphate (MNXM1106814) [side 1] + Protein-Histidines (MNXM680853) [side 1] = H(+) (MNXM1) [side 1] + N(pros)-phospho-L-histidine residue (MNXM726468) [side 1] + beta-lactose (MNXM734837) [side 2]
Mass and charge balanced. Transport between compartments.
Compounds:
- beta-lactose 6'-phosphate (MNXM1106814; metacycM:CPD-15974), C12H21O14P, charge -2, SMILES O=P([O-])([O-])OC[C@H]1O[C@@H](O[C@H]2[C@H](O)[C@@H](O)[C@H](O)O[C@@H]2CO)[C@H](O)[C@@H](O)[C@H]1O
- Protein-Histidines (MNXM680853; seedM:cpd27934), C6H8N3O*2, charge 1, SMILES [*][NH2+][C@@H](CC1=CNC=N1)C([*])=O
- H(+) (MNXM1; mnx:PROTON), H, charge 1, SMILES [H+]
- N(pros)-phospho-L-histidine residue (MNXM726468; chebi:64837), C6H6N3O4P*2, charge -2, SMILES [*]N[C@@H](CC1=CN=CN1P(=O)([O-])[O-])C([*])=O
- beta-lactose (MNXM734837; chebi:36218), C12H22O11, charge 0, SMILES OC[C@H]1O[C@@H](O[C@H]2[C@H](O)[C@@H](O)[C@H](O)O[C@@H]2CO)[C@H](O)[C@@H](O)[C@H]1O

The same reaction in each source database:
- ModelSEED rxn43714: beta-Lactose [outside] + PTSH-PHOSPHORYLATED [inside] = Protein-Histidines [inside] + beta-lactose 6'-phosphate [inside]
